Curated chemical-gene interactions, Comparative Toxicogenomics Database
Organism: Homo sapiens

Effects on cell and tissue processes:
- the compound results in increased chloride transmembrane transport, in Thyroid Gland, Cell Line (PMID 33872679)
- Nimodipine inhibits the reaction [the compound results in increased chloride transmembrane transport], in Thyroid Gland, Cell Line (PMID 33872679)

Compound: (3,4,5-trimethoxy-N-(2-methoxyethyl)-N-(4-phenyl-2-thiazolyl)benzamide (MeSH C000612090)
